hsa-miR-200b-3p
Homo sapiens, miRTarBase

Content: experimentally tested microRNA to target interactions; genes are those of the organism named

Repressed targets with strong evidence (84):
- ADAM12 (ADAM metallopeptidase domain 12): Luciferase reporter assay, qRT-PCR, Western blot; PMID 25886595
- ATG12 (autophagy related 12): , qRT-PCR, Western blot, Luciferase reporter assay; PMID 26416454
- BAP1 (BRCA1 associated deubiquitinase 1): Reporter assay; Microarray, Other, Reporter assay; PMID 20005803, 19574400
- BCL2 (BCL2 apoptosis regulator): Luciferase reporter assay, qRT-PCR, Western blot; PMID 21993663
- BMI1 (BMI1 proto-oncogene, polycomb ring finger): Luciferase reporter assay, Microarray, qRT-PCR, Western blot (site UGACAUAACAGGAAACAGUAUUG, UGACAUAACAGGAAAGUCAUAA); Immunohistochemistry, qRT-PCR, Western blot; Luciferase reporter assay (site ugacauaacaggaaacaguauug, auuaugagcuucuacagguauuu); Immunoblot, Luciferase reporter assay, qRT-PCR (site GACAUAACAGGAAACAGUAUUG, GACAUAACAGGAAAUCUAGAAU); PMID 21840484, 24317363, 26919246, 28383782
- BRMS1 (BRMS1 transcriptional repressor and anoikis regulator): Luciferase reporter assay, Western blotting; PMID 34096224
- BTC (betacellulin): ELISA, Immunohistochemistry, Immunoprecipitaion, Luciferase reporter assay, Microarray, qRT-PCR, Western blot; PMID 24762440
- CCNE2 (cyclin E2): Luciferase reporter assay (site AACUAAUAUUUGUUUCAGUAUUU); PMID 22183793
- CD274 (CD274 molecule): Flow, Immunofluorescence, Luciferase reporter assay, qRT-PCR; PMID 28056089
- CDKN1B (cyclin dependent kinase inhibitor 1B): qRT-PCR, Luciferase reporter assay, Western blot (site UACUACAUCUUUAAACACUAUUU, UACUACAUCUUUAAAGUCAUAAU); Luciferase reporter assay; PMID 24667864, 24151081
- CREB1 (cAMP responsive element binding protein 1): Luciferase reporter assay, qRT-PCR, Western blot (site AAGUCAGGAAUGCUFAFUAUUAU, AAGUCAGGAAUGCUGCAGCGUAU); Luciferase reporter assay, qRT-PCR, Western blot (site AAGUCAGGAAUGCUGAGUAUUAU); Immunohistochemistry, Luciferase reporter assay, qRT-PCR, Western blot (site AAGUCAGGAAUGCUGAGUAUUAU); PMID 23543137, 23546867, 25825983
- CRKL (CRK like proto-oncogene, adaptor protein): Luciferase reporter assay, qRT-PCR, Western blot; Luciferase reporter assay; PMID 26079153, 26728244
- DDX53 (DEAD-box helicase 53): Luciferase reporter assay (site GUUAAAGAUAUGCAGUAUU, GUUAAAGAUAUAACAGCGG); PMID 24174534
- DLC1 (DLC1 Rho GTPase activating protein): Western blot, qRT-PCR (site agaguuuuaaaauuugAGUAUUa, cccugCAGCGGCUUUCAGUAUUu); PMID 23708087
- DNMT1 (DNA methyltransferase 1): ChIP-seq, qRT-PCR, Western blot; PMID 25595591
- DNMT3A (DNA methyltransferase 3 alpha): In situ hybridization, Luciferase reporter assay, qRT-PCR, Western blot (site CAAGACAUUUUUCUACAGUAUUU); Luciferase reporter assay, qRT-PCR, Western blot (site AUGUUUAAUUAAAAUCAGUAUUU, AUGUUUAAUUAAAAUGUCAUAAU); PMID 23995857, 28345813
- DNMT3B (DNA methyltransferase 3 beta): In situ hybridization, Luciferase reporter assay, qRT-PCR, Western blot (site AUGUUAAUUAAAAUCAGUAUUU); PMID 23995857
- E2F3 (E2F transcription factor 3): Flow, Luciferase reporter assay, Western blot (site AGAACAUCUGUCAUGCAGUGUUG, GGGUUAGUACUA--CAGUAUUU); Flow, Luciferase reporter assay, Western blot (site AGAACAUCUGUCAUGCAGUGUUG); PMID 22139708, 22144583
- EGFR (epidermal growth factor receptor): Luciferase reporter assay, qRT-PCR, Western blotting (site UUGCAAUGAUGAAAGCAGUAUUU); PMID 32708220
- ELMO2 (engulfment and cell motility 2): Reporter assay; PMID 20005803
- ERBIN (erbb2 interacting protein): Reporter assay; Other, Reporter assay; PMID 20005803
- ERG (ETS transcription factor ERG): Luciferase reporter assay, Western blotting, Immunohistochemistry (IHC), qRT-PCR; PMID 32591615
- ETS1 (ETS proto-oncogene 1, transcription factor): Immunocytochemistry, Luciferase reporter assay, qRT-PCR, Western blot (site UAUUAAAUUUUGUGCCAGUAUUU, GCUCUAAGGUGGUCUCAGUAUUG); PMID 21081489
- ETV1 (ETS variant transcription factor 1): Luciferase reporter assay, qRT-PCR, Western blotting (site UUUGCAUAUAGACUCCAGUAUUA); PMID 32708220
- ETV5 (ETS variant transcription factor 5): qRT-PCR, Western blot; PMID 27276064
- EZH2 (enhancer of zeste 2 polycomb repressive complex 2 subunit): ChIP-seq, qRT-PCR, Western blot; PMID 25595591
- FERMT2 (FERM domain containing kindlin 2): Immunofluorescence, Immunohistochemistry, Luciferase reporter assay, Mass spectrometry, pSILAC, qRT-PCR, Western blot (site AUUGUAUUACACUUUUAGUAUUC, AGGUGGAUUAC----CAGUAUUG); PMID 24064224
- FLT1 (fms related receptor tyrosine kinase 1): Luciferase reporter assay, Western blot; Western blot (site CAGTATT); PMID 21544626, 27373709
- FN1 (fibronectin 1): Luciferase reporter assay, qRT-PCR, Western blot; PMID 23408168
- FNDC3B (fibronectin type III domain containing 3B): Luciferase reporter assay, Western blotting, qRT-PCR (site UUGGCAACAUCUGUAGUAUUAU); PMID 34880446
- FOXG1 (forkhead box G1): Luciferase reporter assay; PMID 27044840
- FSCN1 (fascin actin-bundling protein 1): Luciferase reporter assay, qRT-PCR, Western blot; PMID 27356635
- GATA4 (GATA binding protein 4): Flow, qRT-PCR, Western blot; PMID 23558708
- HFE (homeostatic iron regulator): Western blot, qRT-PCR (site uuugggaUGCUACUCUAGUAUUc); PMID 23708087
- HNRNPA3 (heterogeneous nuclear ribonucleoprotein A3): Western blot, qRT-PCR (site uuucUAUGUUCUGGAACUAGUAUUa, ugcgaaauagccauaAGUAUUc); PMID 23708087
- HOXB5 (homeobox B5): Reporter assay; PMID 20005803
- IKBKB (inhibitor of nuclear factor kappa B kinase subunit beta): Luciferase reporter assay, qRT-PCR, Western blot; PMID 26433127
- JUN (Jun proto-oncogene, AP-1 transcription factor subunit): Luciferase reporter assay, qRT-PCR, Western blot (site UUCAGUAUUA); PMID 27979826
- KDR (kinase insert domain receptor): Luciferase reporter assay, Western blot; Luciferase reporter assay, qRT-PCR, Western blot (site CAGTATT, GTCATAA); PMID 21544626, 22499991
- KLF11 (KLF transcription factor 11): Reporter assay; PMID 20005803
- KLHL20 (kelch like family member 20): Reporter assay; PMID 20005803
- LDHA (lactate dehydrogenase A): Luciferase reporter assay, qRT-PCR, Western blot; PMID 27374173
- LOX (lysyl oxidase): Luciferase reporter assay, qRT-PCR, Western blot (site UUUUCCUAUAUUAAC---CAGUAUUA); PMID 23975428
- MALAT1 (metastasis associated lung adenocarcinoma transcript 1): Luciferase reporter assay, qRT-PCR; PMID 26461224
- MAPK7 (mitogen-activated protein kinase 7): Luciferase reporter assay, qRT-PCR, Western blot (site CUGAACAAUCCUUUUCAGUAUUA, CUGAACAAUCCUUUUGUCUCUUA); PMID 27545608
- MATR3 (matrin 3): Luciferase reporter assay, Microarray, qRT-PCR (site CCCGUUAUCUUUGACCAGUAUUA); PMID 19849700
- MSN (moesin): Immunofluorescence, Immunohistochemistry, Luciferase reporter assay, qRT-PCR, Western blot; PMID 24037528
- MYB (MYB proto-oncogene, transcription factor): Flow, Luciferase reporter assay, qRT-PCR, Western blot; PMID 22101269
- NOTCH1 (notch receptor 1): Luciferase reporter assay, qRT-PCR, Western blot (site UCUUUGUUUCAGGUUCAGUAUUA); qRT-PCR, Western blot; PMID 23955600, 23430952
- OXR1 (oxidation resistance 1): Luciferase reporter assay, qRT-PCR, Western blot; PMID 23404117
- PHLPP1 (PH domain and leucine rich repeat protein phosphatase 1): Luciferase reporter assay, Northern blot, qRT-PCR, Western blot (site auauguaaagacaaagaacaaaa, auauguaaagacaaacacgtgca); PMID 24337069
- PIN1 (peptidylprolyl cis/trans isomerase, NIMA-interacting 1): Luciferase reporter assay (site CCUGCCACCGUCACACAGGUAUUU, CCUGCCACCGUCACACATCGUUU); PMID 24072701
- PTPN12 (protein tyrosine phosphatase non-receptor type 12): Northern blot, qRT-PCR, Western blot; PMID 16762633
- PTPRD (protein tyrosine phosphatase receptor type D): Reporter assay; PMID 20005803
- QRSL1 (glutaminyl-tRNA amidotransferase subunit QRSL1): Luciferase reporter assay, qRT-PCR, Western blot (site ATCGGCAGTATT, TAGCCGTCATAA); PMID 22499991
- RAB18 (RAB18, member RAS oncogene family): Luciferase reporter assay, qRT-PCR, Western blot (site AAUAAAUCUUUUUCACAGUAUUCC); PMID 24477653
- RAB21 (RAB21, member RAS oncogene family): Luciferase reporter assay, qRT-PCR, Western blot (site AAUAAAUCUUUUUCACAGUAUUC, GAAUUAUAGAAUUAACAGUAUUU); Luciferase reporter assay, qRT-PCR, Western blot (site GAAUUAUAGAAUUAACAGUAUUU); PMID 24447584, 24477653
- RAB23 (RAB23, member RAS oncogene family): Luciferase reporter assay, qRT-PCR, Western blot (site AGCUGAAGGUAUGUGCAGUAUUU); PMID 24477653
- RAB3B (RAB3B, member RAS oncogene family): Luciferase reporter assay, qRT-PCR, Western blot (site GCCAAAAGUGCAAUACAGUAUUG); PMID 24447584, 24477653
- RAC1 (Rac family small GTPase 1): Immunofluorescence, Immunohistochemistry (IHC), Luciferase reporter assay, qRT-PCR, Western blotting (site UGAUCAAAGGACAAAGACAGUAUUU); PMID 33122632
- RASSF2 (Ras association domain family member 2): Reporter assay; PMID 20005803
- RERE (arginine-glutamic acid dipeptide repeats): Luciferase reporter assay (site CACAUAGUAGUGUU, CUGGAGUUAAGACAGGUGUUGG); PMID 17923093
- RHOA (ras homolog family member A): Luciferase reporter assay (site aagucaucuugcuaccaguauuu, aagucaucuugcuaccagucugu); PMID 26903801
- RIN2 (Ras and Rab interactor 2): Reporter assay; PMID 20005803
- RND3 (Rho family GTPase 3): Luciferase reporter assay (site GCAUUAUGCUUUGGGCAGUAUUA, UGGUCAAUGUUUCCGCAGUAUUU); qRT-PCR, Luciferase reporter assay, Western blot (site GCAUUAUGCUUUGGGCAGUGUUA, UGGUCAAUGUUUCCGCAGUAUUU); Luciferase reporter assay (site uggucaauguuuccgcaguauuu, gcauuaugcuuugggcaguauua); Luciferase reporter assay, qRT-PCR (site GCAUUAUGCUUUGGGCAGUAUUA, GGUAAUGGCUUUGGGCUCAUAAA); Luciferase reporter assay, qRT-PCR (site GCAUUAUGCUUUGGGCAGUAUUA, UGGUCAAUGUUUCCGCAGUAUUU); PMID 20683643, 24667864, 24151081, 26254780, 26935796
- RNF2 (ring finger protein 2): Luciferase reporter assay, Microarray, qRT-PCR, Western blot (site CAACUUUAUAUAUCACAGUAUUU, CAACUAAUUAUAUCAGUCAUAAU); PMID 21840484
- ROCK2 (Rho associated coiled-coil containing protein kinase 2): Luciferase reporter assay; Luciferase reporter assay (site aacaaauguuuuuaaaguauuau, aacaaauguuuuuaaacuauaau); PMID 24169343, 26903801
- SEC23A (SEC23 homolog A, COPII component): Luciferase reporter assay, Northern blot, qRT-PCR, Western blot (site uugcauuauauccuucaguauuu, ugguucuuauugaaacaguauua); PMID 24337069
- SEPTIN7 (septin 7): Reporter assay; PMID 20005803
- SHC1 (SHC adaptor protein 1): Reporter assay; PMID 20005803
- SMAD2 (SMAD family member 2): Luciferase reporter assay (site cacaguauug); PMID 23492772
- SNAI2 (snail family transcriptional repressor 2): Luciferase reporter assay, Western blotting, Microarray, Immunoprecipitaion (IP), Immunohistochemistry (IHC), qRT-PCR; PMID 31749661
- SP1 (Sp1 transcription factor): In situ hybridization, Luciferase reporter assay, qRT-PCR, Western blot (site ACUCACUGGAAUGUACAGUAUUU); Luciferase reporter assay, qRT-PCR, Western blot (site CAGUAUU); PMID 23995857, 25639535
- SUZ12 (SUZ12 polycomb repressive complex 2 subunit): ChIP-seq, Flow, Luciferase reporter assay, Western blot (site AUGUGAUUUGUCAUCCAGUAUUA); Luciferase reporter assay; PMID 23735840, 24169343
- TCF7L1 (transcription factor 7 like 1): Reporter assay; PMID 20005803
- VAC14 (VAC14 component of PIKFYVE complex): Reporter assay; PMID 20005803
- VEGFA (vascular endothelial growth factor A): Luciferase reporter assay, Western blot; Luciferase reporter assay (site AGUAGGGUUUUUUUUCAGUAUUC); qRT-PCR, Western blot; PMID 21544626, 28122882, 25884496
- WASF3 (WASP family member 3): Luciferase reporter assay, qRT-PCR (site UAAGACCCAGAAAAGUCAUAAA, AAAUUGGAUGAGUUGUCAUAAA); qRT-PCR, Luciferase reporter assay, Immunofluorescence, Western blot (site CAGUAUU); PMID 19801681, 25510861
- WDR37 (WD repeat domain 37): Reporter assay; PMID 20005803
- WNT1 (Wnt family member 1): Immunohistochemistry, Luciferase reporter assay, Microarray, qRT-PCR, Western blot (site UUUGCCUCCUGGAAUCAGUAUUU, UUUGCCUCCUGGAAUACAGCUUU); PMID 23851184
- XIAP (X-linked inhibitor of apoptosis): Luciferase reporter assay, qRT-PCR, Western blot; PMID 21993663, 32916600
- ZEB1 (zinc finger E-box binding homeobox 1): Luciferase reporter assay, qRT-PCR, Reporter assay; Luciferase reporter assay; Luciferase reporter assay, qRT-PCR; Luciferase reporter assay, Microarray, Western blot (site auuguuuuaucuuaucaguauua, AUGCUAAAUCCGCUUCAGUAUUU); Luciferase reporter assay, qRT-PCR, Western blot; qRT-PCR, Western blot; Immunohistochemistry, Luciferase reporter assay, qRT-PCR, Western blot; Immunohistochemistry, Microarray, qRT-PCR, Western blot; Western blot (site CAGTATT); Luciferase reporter assay, qRT-PCR, Western blot (site CAGUAUUA, CACAUUUA); Luciferase reporter assay, Microarray, Western blot, qRT-PCR, Immunohistochemistry, Other, Reporter assay; PMID 18411277, 19839049, 19854497, 18376396, 18829540, 21049046, 21389093, 21874049, 22247255, 25411357, 23318420, 23408168 and 4 more
- ZEB2 (zinc finger E-box binding homeobox 2): Luciferase reporter assay, qRT-PCR; Luciferase reporter assay, Microarray, Western blot; Luciferase reporter assay; Luciferase reporter assay, qRT-PCR, Western blot; qRT-PCR, Western blot; In situ hybridization, qRT-PCR, Western blot; Immunohistochemistry, Luciferase reporter assay, Microarray, Western blot; Immunohistochemistry, Microarray, qRT-PCR, Western blot; Flow, Immunohistochemistry, Luciferase reporter assay, Microarray, qRT-PCR, Western blot (site UUGAAGCACCCAUGUCAGUAUUA); Luciferase reporter assay, qRT-PCR, Western blot (site CAUCAGUAUUA, CAUCACAUUUA); Western blot (site CAGTATT); Luciferase reporter assay, qRT-PCR, Microarray, Western blot, intrarenal expression, Immunohistochemistry, Other, In situ hybridization, Flow, rna-seq; Luciferase reporter assay, Western blotting, qRT-PCR (site GCACUACCAUACAUCAGUAUUU); PMID 18411277, 18376396, 19839049, 18829540, 19854497, 21049046, 21389093, 22311119, 22012804, 25270520, 25411357, 23408168 and 7 more
- ZFPM2 (zinc finger protein, FOG family member 2): Luciferase reporter assay, Western blot, Reporter assay (site UUUAUUUUACCAGCAGUAUUC, CAAAAUUACUGGAAGCAGUAUUG); Luciferase reporter assay, Western blot (site UUACCAG-CAGUAUUC); PMID 20005803, 24412919

Weak evidence from CLASH, PMID 23622248 (1):
SUPV3L1

Weak evidence from HITS-CLIP, PMID 19536157 (3):
- NGRN (neugrin, neurite outgrowth associated)
- PABPC1 (poly(A) binding protein cytoplasmic 1)
- IRS1 (insulin receptor substrate 1)

Weak evidence from HITS-CLIP, PMID 23313552 (4):
MTDH, SEC24A, STX16, TMEM70

Weak evidence from HITS-CLIP, PMID 23824327 (5):
- FAM216B (family with sequence similarity 216 member B)
- IGF2 (insulin like growth factor 2)
- INO80D (INO80 complex subunit D)
- PPM1H (protein phosphatase, Mg2+/Mn2+ dependent 1H)
- PTPN4 (protein tyrosine phosphatase non-receptor type 4)

Weak evidence from HITS-CLIP, PMID 27418678 (1):
C21orf91

Weak evidence from Microarray, PMID 19569050 (1):
- EP300 (EP300 lysine acetyltransferase)

Weak evidence from PAR-CLIP, PMID 20371350 (8):
MLLT10, PSD3, ARPC3, YEATS4, BBX, SHOC2, ABT1, NUFIP2

Weak evidence from PAR-CLIP, PMID 21572407 (9):
ATP5MC3 BLTP3A CAMSAP2 CDCA4 CRLF3 FRS2 GATA6 PDPK1 PMAIP1

Weak evidence from PAR-CLIP, PMID 22012620 (12):
- TMEM119 (transmembrane protein 119)
- NLGN4X (neuroligin 4 X-linked)
- ERMP1 (endoplasmic reticulum metallopeptidase 1)
- TAF1D (TATA-box binding protein associated factor, RNA polymerase I subunit D)
- CLPB (ClpB family mitochondrial disaggregase)
- C6orf47 (chromosome 6 open reading frame 47)
- UNC119B (unc-119 lipid binding chaperone B)
- TRIM56 (tripartite motif containing 56)
- PAK2 (p21 (RAC1) activated kinase 2)
- PARD6B (par-6 family cell polarity regulator beta)
- SHCBP1 (SHC binding and spindle associated 1)
- TXNDC16 (thioredoxin domain containing 16)

Weak evidence from PAR-CLIP, PMID 22100165 (6):
PHF14, ZNF621, ACSL4, CACNG8, N4BP2, CDC14B

Weak evidence from PAR-CLIP, PMID 22291592 (1):
CYP1A1

Weak evidence from PAR-CLIP, PMID 23446348 (7):
- DDIT4 (DNA damage inducible transcript 4)
- GPATCH8 (G-patch domain containing 8)
- KLHL42 (kelch like family member 42)
- LMNB1 (lamin B1)
- TCF7L2 (transcription factor 7 like 2)
- TUBB2A (tubulin beta 2A class IIa)
- ZFHX4 (zinc finger homeobox 4)

Weak evidence from PAR-CLIP, PMID 23592263 (7):
ANKRD33B, DENND5B, FKBP5, KIF13A, M6PR, MALT1, RASSF8

Weak evidence from PAR-CLIP, PMID 24398324 (25):
TBK1, AVPR1A, ZMAT3, CLEC2D, DNAJB6, TPD52L1, ELOC, CCNT2, CASP2, DNAJB9, GPX8, KRAS, NRBP1, PRRG4, TJAP1, NCOA2, UBE2D1, ABI2, CELF1, BAG4, QKI, TP53INP1, PLCG1, SERPINH1, CAB39

Weak evidence from PAR-CLIP, PMID 26701625 (12):
- PPP1R18 (protein phosphatase 1 regulatory subunit 18)
- MKNK2 (MAPK interacting serine/threonine kinase 2)
- TUBB (tubulin beta class I)
- DCBLD2 (discoidin, CUB and LCCL domain containing 2)
- WNT16 (Wnt family member 16)
- ARHGDIA (Rho GDP dissociation inhibitor alpha)
- GOT1 (glutamic-oxaloacetic transaminase 1)
- RTL8C (retrotransposon Gag like 8C)
- SHOX2 (SHOX homeobox 2)
- PKD1 (polycystin 1, transient receptor potential channel interacting)
- ERRFI1 (ERBB receptor feedback inhibitor 1)
- SESN1 (sestrin 1)

Weak evidence from PAR-CLIP, PMID 27292025 (7):
ATP6V1E1, BCL2L11, MAMLD1, MBD5, OSTM1, RAP2C, SECISBP2L
